Photoelectrochemical oxidation pathway of Am(III) to Am(VI)
Exploiting the coordination chemistry of high-valent americium for actinide/lanthanide separations. Bin Li, et al. Commun Chem. 2025;8(NA). PMC12391460, F4

Proposed photoelectrolysis scheme for the generation of Am(VI) from Am(III). The figure is used from ref. 32 with permission of the American Chemical Society
